Pathway figure: Central role of XIAP in TRAIL-resistant PIK3CA-mut CRC cells
Paper: XIAP-targeting drugs re-sensitize PIK3CA-mutated colorectal cancer cells for death receptor-induced apoptosis. M Ehrenschwender, et al. Cell Death Dis. 2014 Dec;5(12):e1570. PMC4649844, F7
Automatic matches of the figure's words to Homo sapiens gene names (unchecked): XIAP, TNFRSF10A, TNFSF10

Caption: Central role of XIAP in TRAIL-resistant PIK3CA-mut CRC cells. In HCT116 PIK3CA-mut cells, XIAP critically controls TRAIL resistance by proteasomal degradation of the active p17 fragment of caspase-3. Consequently, proteasome inhibition allows complete caspase-3 activation upon TRAIL stimulation. The effect is twofold: first, robust caspase-3 activation allows execution of apoptotic cell death. Second, active caspase-3 reduces cellular XIAP levels through proteolytic cleavage in a positive feedback loop, thereby amplifying TRAIL-induced cell death. Notably, the decisive role of XIAP in this context is independent from the mitochondrial cell death pathway. DISC, death-inducing signaling complex; mith-A, mithramycin-A
